Organism: Mus musculus
Source: TRRUST v2
Content: regulatory links found by sentence-based text mining and checked by hand

Repressed targets (1):
- Lrp1 (low density lipoprotein receptor-related protein 1): PMID 17920016

Targets, direction not stated (1):
- Notch1 (notch 1): PMID 22199353

Transcription factor: Apbb1 (amyloid beta precursor protein binding family B member 1)
